EC 2.1.1.340: 3-aminomethylindole N-methyltransferase

Class: Transferases (EC 2.-.-.-) > Transferring one-carbon groups (EC 2.1.-.-) > Methyltransferases (EC 2.1.1.-)
Reaction catalysed:
- 3-(aminomethyl)indole + 2 S-adenosyl-L-methionine = gramine + 2 S-adenosyl-L-homocysteine + 2 H(+)
Rhea reactions: 3-(aminomethyl)indole + 2 S-adenosyl-L-methionine = gramine + 2 S-adenosyl-L-homocysteine + 2 H(+) (RHEA:52264)
Comments:
- The enzyme, characterized from Hordeum vulgare (barley), catalyzes two successive N-methylation reactions during the biosynthesis of gramine, a toxic indole alkaloid.
Pathways recorded on its proteins:
- Alkaloid biosynthesis (1)

Swiss-Prot proteins (1 in 1 organisms):
- Hordeum vulgare subsp. vulgare (Domesticated barley): Q96565
